# UXS1
Organism: Homo sapiens

Complexes listed under this subunit:
1. UXS1 x2 [PDB; PDB:4gll, PDB:4lk3, PDB:4m55]